# dre-miR-200b-3p

Organism: Danio rerio
Source: miRTarBase
Content: experimentally tested microRNA to target interactions; genes are those of the organism named

Repressed targets with strong evidence (2):
- lfng (LFNG O-fucosylpeptide 3-beta-N-acetylglucosaminyltransferase): GFP reporter assay (site cuuucuuuaaugucaguguua); PMID 18184563
- zeb1b (zinc finger E-box binding homeobox 1b): GFP reporter assay (site GCCUUUUUACCUGUCAGUAUUA); PMID 18184563
